Automatic matches of the figure's words to Homo sapiens gene names (unchecked): C5, C4B, C4A, MASP1, C1R, C6, C2, C1S, C7, C9
Automatic matches of the figure's words to Mus musculus gene names (unchecked): ba, C4b, C3, Masp1, C6, C2, C7, C9

Caption: Overview of the complement system, a proteolytic system activated in inflammatory kidney disease. Cleaved complement proteins are colored yellow. Red arrows indicate enzymatic activity. a Two pathways that are initiated by pattern recognition molecules may lead to activation of the complement system. The lectin pathway is initiated when either one of the two collectins, mannose-binding lectin (MBL) or collectin-LK (CL-LK), or one of the three ficolins (H-ficolin, L-ficolin, and M-ficolin) recognizes microbial carbohydrates or modified self surfaces. The enzymes MBL-associated serine protease-1 and -2 (MASP-1 and MASP-2) that are attached to these recognition molecules get activated and now have the potential to cleave the C2 and C4 proteins into the fragments C4a and C4b and C2a and C2b, respectively. Similarly, the recognition molecule C1q that will initiate the so-called classical pathway may recognize deposited immunoglobulins bound to pathogens or apoptotic cells directly. When C1q binds, the two attached enzymes C1r and C1s may get activated and subsequently a cleavage of C2 and C4 may occur. b The central complement protein C3 may be activated through two enzymatic complexes: (1) spontaneous hydrolysis of the C3 thioester may form C3(H2O) that will bind factor B (B). This allows the enzyme factor D (D) to cleave B into the fragments Ba and Bb. This will allow Bb to cleave factor C3 into the fragment C3b. (2) similarly, if B binds to C3b it will be cleaved by D and lead to more generation of C3b—a positive feedback loop is formed. The fragments C4b and C2a generated via the lectin or classical pathway form complexes and this leads to C2a-mediated cleavage of C3 to C3b. The enzyme factor I (FI) will further process C3b to the fragments iC3b, C3c, and C3dg. The different fragments of C3 can bind to different receptors and initiate the activation of cells. c When more C3b molecules are deposited next to C4bC2a or next to C3bBb, a cleavage of C5 is initiated, leading to the fragments C5a and C5b. This will initiate the formation of a so-called membrane-attack complex consisting of C5b, C6, C7, C8, and C9 molecules. Such a complex may get inserted into membranes. The C5a molecule that was formed may bind to receptors and activate cells
Paper: Proteolysis and inflammation of the kidney glomerulus. Fatih Demir, et al. Cell Tissue Res. 2021;385(2):489-500. PMC8052535, F1
Pathway figure: Proteolysis and inflammation of the kidney glomerulus
